Relations of Homo sapiens KIZ-AS1 in Comparative Toxicogenomics Database, through Pathway Commons

KIZ-AS1 is affected by formaldehyde [PMID 27905399].